One subsystem of Salb-GEM, a genome-scale metabolic model of Streptomyces albus J1074: 2 reactions and 2 genes.
The model file names no subsystems; reactions are grouped by the subsystem or pathway that their identifiers have in BiGG, VMH, KEGG or MetaCyc, so a group may be only a fragment of its pathway.

reaction | equation | compartment | EC | gene rule | PMID
5-hydroxyisourate amidohydrolase | 5-Hydroxyisourate + H2O => H+ + 5-Hydroxy-2-oxo-4-ureido-2,5-dihydro-1H-imidazole-5-carboxylate | cytoplasm | 3.5.2.17 | XNR_0634 | -
5-hydroxy-2-oxo-4-ureido-2,5-dihydro-1H-imidazole-5-carboxylate carboxy-lyase [(S)-allantoin-forming] | H+ + 5-Hydroxy-2-oxo-4-ureido-2,5-dihydro-1H-imidazole-5-carboxylate => Allantoin + CO2 | cytoplasm | 4.1.1.97 | XNR_0635 | -

Genes: XNR_0634, XNR_0635

Subsystem: Purine catabolism